nphp3 (ZFIN:ZDB-GENE-091204-117)
Organism: Danio rerio
Type: Gene Ontology causal activity model

Annotated activities:
- nphp3 acts causally upstream of or within visual perception [mutant phenotype: PMID 22085962]
- nphp3 acts causally upstream of or within left/right pattern formation [mutant phenotype: PMID 20462968]
- nphp3 acts causally upstream of or within heart jogging [mutant phenotype: PMID 20462968]
- nphp3 acts causally upstream of or within pronephros development [genetic interaction: PMID 23793029]
- nphp3 acts causally upstream of or within convergent extension [mutant phenotype: PMID 20462968]
- nphp3 acts causally upstream of or within Kupffer's vesicle development [mutant phenotype: PMID 22085962]